# Rex regulon

Organism: Chloroflexus aggregans DSM 9485
Source: RegPrecise 3
Regulator type: Transcription factor
Regulation mode: repressor
Size: 30 genes in 11 operons
Method: comparative genomics reconstruction; positions are relative to the first gene's start codon

Regulated operons:
- nuoA-nuoB-nuoC-nuoD-nuoI-nuoH-nuoJ-nuoK-nuoL-nuoM1-nuoM2. Site: TTGTGATATACTTCTCAT at -55 (score 5.2). Genes: nuoA (Cagg_1631): NADH ubiquinone oxidoreductase chain A (EC 1.6.5.3); nuoB (Cagg_1630): NADH-ubiquinone oxidoreductase chain B (EC 1.6.5.3); nuoC (Cagg_1629): NADH-ubiquinone oxidoreductase chain C (EC 1.6.5.3); nuoD (Cagg_1628): NADH-ubiquinone oxidoreductase chain D (EC 1.6.5.3); nuoI (Cagg_1627): NADH-ubiquinone oxidoreductase chain I (EC 1.6.5.3); nuoH (Cagg_1626): NADH-ubiquinone oxidoreductase chain H (EC 1.6.5.3); nuoJ (Cagg_1625): NADH-ubiquinone oxidoreductase chain J (EC 1.6.5.3); nuoK (Cagg_1624): NADH-ubiquinone oxidoreductase chain K (EC 1.6.5.3); nuoL (Cagg_1623): NADH-ubiquinone oxidoreductase chain L (EC 1.6.5.3); nuoM1 (Cagg_1622): NADH-ubiquinone oxidoreductase chain M (EC 1.6.5.3); nuoM2 (Cagg_1621): NADH-ubiquinone oxidoreductase chain M (EC 1.6.5.3).
- fpr. Site: CTGTGCTGTATATCACAA at -56 (score 5.2). Genes: fpr (Cagg_2469): Ferredoxin--NADP(+) reductase (EC 1.18.1.2).
- nuoM3. Site: ATGTGAGGTATGTCACAA at -295 (score 4.9). Genes: nuoM3 (Cagg_0775): NADH-ubiquinone oxidoreductase chain M (EC 1.6.5.3).
- ndh. Site: TTGTGAACAATTTCACCA at -33 (score 5.3). Genes: ndh (Cagg_0500): NADH dehydrogenase (EC 1.6.99.3).
- acs. Site: TTGTTATATCTATCACAA at -56 (score 5.3). Genes: acs (Cagg_3394): Acetyl-coenzyme A synthetase (EC 6.2.1.1).
- atpB-atpE-atpF-atpH-atpA-atpG-atpD-atpC. Site: TTGTGAAAGACTGAACAA at -105 (score 4.3). Genes: atpB (Cagg_0991): ATP synthase A chain (EC 3.6.3.14); atpE (Cagg_0990): ATP synthase C chain (EC 3.6.3.14); atpF (Cagg_0989): ATP synthase B chain (EC 3.6.3.14); atpH (Cagg_0988): ATP synthase delta chain (EC 3.6.3.14); atpA (Cagg_0987): ATP synthase alpha chain (EC 3.6.3.14); atpG (Cagg_0986): ATP synthase gamma chain (EC 3.6.3.14); atpD (Cagg_0985): ATP synthase beta chain (EC 3.6.3.14); atpC (Cagg_0984): ATP synthase epsilon chain (EC 3.6.3.14).
- Cagg_2669-Cagg_2670. Site: TCGTGATGTTTGTCACGA at -28 (score 5). Genes: Cagg_2669: Cytochrome c family protein; Cagg_2670: hypothetical protein.
- Cagg_2669-Cagg_2670. Sites: GTGACACATATTTCACAA at -145 (score 4.5); AAGTGAATAATATCACTA at -56 (score 4.7). Genes: Cagg_2669 (Cagg_2026): Cytochrome c family protein; Cagg_2670 (Cagg_2025): hypothetical protein.
- Cagg_1949. Site: ATGTGGTATATTTCACAT at -68 (score 5.1). Genes: Cagg_1949: GCN5-related N-acetyltransferase.
- hepT. Site: TTGTGGCGAATATCACAA at -125 (score 5.4). Genes: hepT (Cagg_0899): Heptaprenyl diphosphate synthase component II (EC 2.5.1.30).
- rex. Site: TTGTGCTACACTTCACAT at -47 (score 4.7). Genes: rex (Cagg_0157): Redox-sensitive transcriptional regulator Rex.

Biological process: Energy metabolism
Effector: NADH
Regulator family: Rex
Regulator locus tag: Cagg_0157
Regulog: Rex - Chloroflexia
